EC 1.1.1.254: (S)-carnitine 3-dehydrogenase (BRENDA)
Synonyms: D(+)-carnitine dehydrogenase, D-carnitine dehydrogenase, dehydrogenase, D-carnitine
BRENDA pathways: acetoin degradation; carnitine metabolism
KEGG pathways: Butanoate metabolism
MetaCyc pathways: D-carnitine degradation I; D-carnitine degradation II; L-carnitine degradation III; pyruvate fermentation to (R)-acetoin I

Setyahadi, S.; Harada, E.; Mori, N.; Kitamoto, Y. Production of L-carnitine from D-carnitine by partially purified D- and L-carnitine dehydrogenase of Agrobacterium sp. 525a (1998), J. Mol. Catal. , B Enzym., 4, 205-209.
Organisms: Agrobacterium sp.
Natural substrates and products: it is expected that D-carnitine can be converted into L-carnitine by coupling reactions of D-carnitine dehydrogenase and L-carnitine dehydrogenase; enzyme is induced during growth on D-carnitine
Substrates and products: (S)-carnitine + NAD+ -> 3-dehydrocarnitine + NADH + H+
Localisation: cytosol
Purification: partial

Hanschmann, H.; Kleber, H.P. Conversion of D-carnitine into L-carnitine with stereospecific carnitine dehydrogenase (1997), Biotechnol. Lett., 19, 679-682.
Organisms: Agrobacterium sp.
Natural substrates and products: it is expected that D-carnitine can be converted into L-carnitine by coupling reactions of D-carnitine dehydrogenase and L-carnitine dehydrogenase
Substrates and products: (S)-carnitine + NAD+ -> 3-dehydrocarnitine + NADH + H+
pH optimum: 9
pH stability: 6-8 (4°C, stable for at least 3 days)
Storage: 4°C, pH 6-8, stable for at least 3 days

Hanschmann, H.; Kleber, H.P. Purification and characterization of D(+)-carnitine dehydrogenase from Agrobacterium sp. - a new enzyme of carnitine metabolism (1997), Biochim. Biophys. Acta, 1337, 133-142.
Organisms: Agrobacterium sp.
Protein: DSM 8888, D-carnitine- and L-carnitine dehydrogenases are induced by D-carnitine and L-carnitine respectively
Natural substrates and products: (R)-3-hydroxy-4-trimethylaminobutyrate + NAD+ <=> 3-dehydrocarnitine + NADH + H+; initial step of D(+)-carnitine degradation
Substrates and products: (S)-3-hydroxy-4-trimethylaminobutyrate + NAD+ <=> 3-dehydrocarnitine + NADH + H+ (D-carnitine dehydrogenase); (S)-carnitine + NAD+ -> 3-dehydrocarnitine + NADH + H+ (r); carnitine + NAD+ <=> 3-dehydrocarnitine + NADH + H+; DL-4-amino-3-hydroxy-n-butyrate + NAD+ -> DL-4-amino-3-keto-n-butyrate + NADH (D-carnitine dehydrogenase, less than 20% velocity compared to D-carnitine)
Cofactors: NAD+; NAD+ (specific for NAD+)
Metals and ions: Co2+ (1 mM, increases activity up to 31%); Co2+ (D-carnitine dehydrogenase, 5 mM, 31% increase in activity); Ni2+ (5 mM, increases activity up to 31%); Ni2+ (D-carnitine dehydrogenase, 5 mM, 31% increase in activity)
Inhibitors (-): Carnitine amide (competitive inhibitor of (S)-carnitine oxidation); cetyltrimethylammoniumbromide (D-carnitine dehydrogenase, higher than 5 mM, 10% of initial activity); choline (competitive inhibitor of (S)-carnitine oxidation; D-carnitine dehydrogenase, competitive inhibition); crotonobetaine (competitive inhibitor of (S)-carnitine oxidation; D-carnitine dehydrogenase, competitive inhibition); Cu2+ (D-carnitine dehydrogenase, 1 mM, 25-70% inhibition); DL-beta-hydroxybutyrate (D-carnitine dehydrogenase, competitive inhibition); DL-carnitine amide (D-carnitine dehydrogenase, competitive inhibition); EDTA (D-carnitine dehydrogenase, 20 mM, 25-70% inhibition); Fe2+ (D-carnitine dehydrogenase, 1 mM, 25-70% inhibition); gamma-butyrobetaine (competitive inhibitor of (S)-carnitine oxidation; D-carnitine dehydrogenase, competitive inhibition); glycine betaine (competitive inhibitor of (S)-carnitine oxidation; D-carnitine dehydrogenase, competitive inhibition); hexadecyltrimethylammonium bromide (above 5 mM, 90% loss of activity); Hg2+ (D-carnitine dehydrogenase, 0.01 mM, complete inhibition); L(-)-carnitine (competitive inhibitor of (S)-carnitine oxidation); L-carnitine (D-carnitine dehydrogenase, strong competitive inhibition); p-chloromercuribenzoate (D-carnitine dehydrogenase, 0.01 mM, complete inhibition); SDS (above 5 mM, 90% loss of activity; D-carnitine dehydrogenase, higher than 5 mM, 10% of initial activity)
KM: 0.047 mM for NADH; 0.047 mM for NADH (D-carnitine dehydrogenase); 0.15 mM for NAD+; 0.15 mM for NAD+ (D-carnitine dehydrogenase); 1.2 mM for 3-dehydrocarnitine; 1.2 mM for 3-dehydrocarnitine (D-carnitine dehydrogenase); 5.5 mM for (S)-carnitine; 5.5 mM for D-carnitine (D-carnitine dehydrogenase)
Specific activity: 14.15 µmol/min/mg; 14.15 µmol/min/mg (D-carnitine dehydrogenase)
Subunits: trimer (3 * 28000, SDS-PAGE, laser-induced mass spectrometry); trimer (3 * 28000, D-carnitine dehydrogenase, SDS-PAGE)
Molecular weight: 28000 Da (3 * 28000, SDS-PAGE, laser-induced mass spectrometry); 28000 Da (3 * 28000, D-carnitine dehydrogenase, SDS-PAGE); 88000 Da (gel filtration); 88000 Da (gel filtration, D-carnitine dehydrogenase)
pH optimum: 5.5-6.5 (3-dehydrocarnitine + NADH); 5.5-6.5 (D-carnitine dehydrogenase, reduction of D-carnitine); 9-9.5 ((S)-carnitine + NAD+); 9-9.5 (D-carnitine dehydrogenase, oxidation of D-carnitine)
Temperature optimum: 37 °C; 37 °C (D-carnitine dehydrogenase)
pH stability: 6-8 (D-carnitine dehydrogenase, stable for 100 h at 4°C)
Thermal stability: 40 °C (rapid decrease of stability above); 40 °C (D-carnitine dehydrogenase, enzyme activity decrases rapidly above 40°C)
Purification: DEAE-Sepharose FF, TSK Butyl, Phenyl-Sepharose, Superose 12 HR, D-carnitine dehydrogenase

Obon, J.M.; Buendia, B.; Canovas, M.; Iborra, J.L. Enzymatic cycling assay for D-carnitine determination (1999), Anal. Biochem., 274, 34-39.
Organisms: Agrobacterium sp.
Natural substrates and products: (S)-3-hydroxy-4-trimethylaminobutyrate + NAD+ <=> 3-dehydrocarnitine + NADH + H+ (D-carnitine dehydrogenase)
Substrates and products: carnitine + NAD+ <=> 3-dehydrocarnitine + NADH + H+
Cofactors: NAD+
Purification: DEAE-Sepharose CL-6B

Setyahida, S.; Ueyama, T.; Arimoto, T.; Mori, N.; Kitamoto, Y. Purification and properties of a new enzyme, D-carnitine dehydrogenase from Agrobacterium sp. 525a (1997), Biosci. Biotechnol. Biochem., 61, 1055-1058.
Organisms: Agrobacterium sp. 525a
Natural substrates and products: (S)-3-hydroxy-4-trimethylaminobutyrate + NAD+ <=> 3-dehydrocarnitine + NADH + H+
Substrates and products: (S)-3-hydroxy-4-trimethylaminobutyrate + NAD+ <=> 3-dehydrocarnitine + NADH + H+ (D-carnitine dehydrogenase); 3-hydroxy-2-butanone + NAD+ -> 2,3-butandione + NADH (enzyme specific for D-carnitine); DL-4-amino-3-hydroxy-n-butyrate + NAD+ -> DL-4-amino-3-keto-n-butyrate + NADH (D-carnitine dehydrogenase)
Cofactors: NAD+
Metals and ions: Mg2+ (D-carnitine dehydrogenase, 0.5 mM, 17% increase in activity, 1.0 mM 30% increase in activity, 5.0 mM, 35% increase in activity)
Inhibitors (-): 5,5'-dithiobis(2-nitrobenzoate) (D-carnitine dehydrogenase, 1 mM, complete inactivation); Ag+ (D-carnitine dehydrogenase, 1 mM, complete inactivation); Cu2+ (D-carnitine dehydrogenase, 1 mM, complete inactivation); Hg2+ (D-carnitine dehydrogenase, 1 mM, complete inactivation); N-ethylmaleimide (D-carnitine dehydrogenase, 1 mM, 77% inactivation after 3 min); p-chloromercuribenzoate (D-carnitine dehydrogenase, 0.1 mM, complete inactivation)
KM: 0.06 mM for NADH (D-carnitine dehydrogenase); 0.07 mM for NAD+ (D-carnitine dehydrogenase); 0.8 mM for 3-dehydrocarnitine (D-carnitine dehydrogenase); 3.1 mM for D-carnitine (D-carnitine dehydrogenase)
Specific activity: 30.7 µmol/min/mg (D-carnitine dehydrogenase)
Subunits: trimer (3 * 29000, D-carnitine dehydrogenase, SDS-PAGE)
Molecular weight: 29000 Da (3 * 29000, D-carnitine dehydrogenase, SDS-PAGE); 86000 Da (gel filtration, D-carnitine dehydrogenase)
pH optimum: 6.5-7 (D-carnitine dehydrogenase, reduction of 3-dehydrocarnitine); 9.3 (D-carnitine dehydrogenase, oxidation of D-carnitine)
Temperature optimum: 40 °C (D-carnitine dehydrogenase)
pH stability: 6.5-9 (D-carnitine dehydrogenase)
Thermal stability: 40 °C (D-carnitine dehydrogenase, enzyme is rapidly inactivated above 40°C)
Purification: DEAE-Toyopearl, ammonium sulfate, Sephadex G-75, 5'-AMP-Sepharose 4B, Mono Q, TSK-gel G3000 SW, D-carnitine dehydrogenase

Kluettermann, K.; Tauchert, H.; Kleber, H.P. Synthesis of poly-beta-hydroxybutyrate by Agrobacterium radiobacter after growth on D-carnitine (2002), Acta Biotechnol., 22, 261-269.
Organisms: Agrobacterium tumefaciens
Reaction and mechanism: (S)-carnitine + NAD+ = 3-dehydrocarnitine + NADH + H+ (specific for the (S)-enantiomer of carnitine)
Natural substrates and products: (S)-carnitine + NAD+ -> 3-dehydrocarnitine + NADH + H+ (substrate is derived as a waste product from chemical production procedures of L(-)-carnitine; product: formation of poly-beta-hydroxybutyrate as a storage product)
Substrates and products: (S)-carnitine + NAD+ -> 3-dehydrocarnitine + NADH + H+
Cofactors: NAD+ (specific for)
Source tissue: organism is able to grow on synthetic D(+)-carnitine, but not on physiological L(-)-carnitine, as sole carbon and nitrogen source
Application: synthesis (Agrobacterium radiobacter can be used for conversion of the waste product L(-)-carnitine to poly-beta-hydroxybutyrate valuable as a biodegradable and biocompatible plastic)